Automatic matches of the figure's words to Homo sapiens gene names (unchecked): CTNNB1, E2F1, MIR372, PTEN

Paper: PMC4410875
Pathway figure: Differential microRNA expression tracks neoplastic progression in inflammatory bowel disease-associated colorectal cancer
